Target: HDGFL3
Organism: Homo sapiens
Identifier: Q9Y3E1
Protein name: Hepatoma-derived growth factor-related protein 3

Regulation collected from pathway and interaction resources:
1. AR (Androgen receptor) regulates transcription of HDGFL3 [HTRIdb; PMID 20610535]
2. FOXP3 (Forkhead box protein P3) regulates transcription of HDGFL3 [HTRIdb; PMID 20554955]

Intercellular roles and location: extracellular, intracellular, ligand